MetaCyc pathway: indole-3-acetate inactivation I

6 reactions in ModelSEED biochemistry, ordered through shared intermediates.

1. rxn23840 | RXN-3181.c | H2O + Indoleacetate => 2 H+ + 2-indolinone-3-acetate | dG'0 -5.2 +/- 0.6 kcal/mol (eQuilibrator)
2. rxn23841 | RXN-3182.c | 2-indolinone-3-acetate => 7-hydroxy-2-indolinone-3-acetic acid
3. rxn23842 | RXN-3183.c | 7-hydroxy-2-indolinone-3-acetic acid + Glucosylated-Glucose-Acceptors <=> 7-(o-beta-glucopyranosyl)-2-oxindole-3-acetic acid + Non-Glucosylated-Glucose-Acceptors
4. rxn43794 | unnamed reaction | H2O + Indoleacetate + Acceptor <=> 2-indolinone-3-acetate + Donor-H2
5. rxn46127 | unnamed reaction | (nothing) => 2-indolinone-3-acetate
6. rxn47337 | unnamed reaction | 7-hydroxy-2-indolinone-3-acetic acid + Glucosylated-Glucose-Acceptors <=> 7-(o-beta-glucopyranosyl)-2-oxindole-3-acetic acid

Classes: Indole-3-acetate Inactivation; Inactivation; Activation/Inactivation/Interconversion